# Cinnamyl acetate
KEGG compound C12299
Also called: 3-Phenyl-2-propenyl acetate

[Properties]
Formula: C11H12O2
Exact mass: 176.0837
Mol weight: 176.21

[Reactions]
Acetyl-CoA + Cinnamyl alcohol <=> CoA + Cinnamyl acetate (R10474, EC 2.3.1.224)

[Cross-references]
CAS: 103-54-8
PubChem: 582690
KNApSAcK: C00035072
NIKKAJI: J4.022C
